DCI1 (SGD:S000005706)
Organism: Saccharomyces cerevisiae S288C
Type: Gene Ontology causal activity model

Annotated activities:
- DCI1 has delta(3)-delta(2)-enoyl-CoA isomerase activity [PMID 10455114]
- DCI1 acts in fatty acid beta-oxidation [PMID 10381339]
Other statements:
- DCI1 (located in cytoplasm) [PMID 24390141]
- DCI1 (located in peroxisomal matrix) [PMID 10381339]